# PGD
Organism: Homo sapiens

Complexes listed under this subunit:
- PGD x6 [PDB; PDB:5uq9, PDB:2jkv]